Ligand: relugolix
Type: synthetic organic, approved drug

Targets:
GnRH1 receptor [Gnrhr] (antagonist; pIC50 9.5; rat; PMID 21657270)
GnRH1 receptor [GNRHR] (antagonist; pIC50 9.5; human; PMID 21657270)